Compound: Apigenin
KEGG compound C01477
Also called: 4',5,7-Trihydroxyflavone; 5,7,4'-Trihydroxyflavone

[Properties]
  Formula: C15H10O5
  Exact mass: 270.0528
  Mol weight: 270.24

[Reactions]
  Naringenin + 2-Oxoglutarate + Oxygen <=> Apigenin + Succinate + CO2 + H2O (R02445, EC 1.14.20.5)
  S-Adenosyl-L-methionine + Apigenin <=> S-Adenosyl-L-homocysteine + Acacetin (R03571, EC 2.1.1.75)
  UDP-glucose + Apigenin <=> UDP + Apigenin 7-O-beta-D-glucoside (R03574, EC 2.4.1.81)
  Apigenin + [Reduced NADPH---hemoprotein reductase] + Oxygen <=> Luteolin + [Oxidized NADPH---hemoprotein reductase] + H2O (R06537, EC 1.14.14.81, 1.14.14.82)
  Apigenin + 2 NADPH + 2 H+ + Oxygen <=> 2-Hydroxy-2,3-dihydrogenistein + 2 NADP+ + H2O (R06792)
  Apigenin <=> Vitexin (R06822)
  Apigenin <=> Isovitexin (R06825)
  Naringenin + [Reduced NADPH---hemoprotein reductase] + Oxygen <=> Apigenin + [Oxidized NADPH---hemoprotein reductase] + 2 H2O (R12278, EC 1.14.19.76)
  Apigenin <=> Naringenin (R13066)

[Pathways]
  Flavonoid biosynthesis (map00941)
  Isoflavonoid biosynthesis (map00943)
  Flavone and flavonol biosynthesis (map00944)
  Degradation of flavonoids (map00946)
  Biosynthesis of phenylpropanoids (map01061)
  Metabolic pathways (map01100)
  Biosynthesis of secondary metabolites (map01110)

[Modules]
  Flavone degradation, luteolin/apigenin => DHCA/phloretate (M00967)

[Classification]
  Lipids > PK  Polyketides > PK12 Flavonoids > PK1211 Flavones and Flavonols
  Phytochemical compounds > Flavonoids > Flavonoids > Flavones
  Secondary metabolites in pathway maps [br08011.html] > Biosynthetic pathways and modules of secondary metabolites
  Dietary phytochemicals [br08012.html] > Flavonoids

[Cross-references]
  CAS: 520-36-5
  PubChem: 4649
  ChEBI: 18388
  LIPIDMAPS: LMPK12110005
  KNApSAcK: C00003817
  PDB-CCD: AGI[PDBj]
  J-GLOBAL: J6.601J
